# nucleolar protein involved in exit from mitosis
KEGG ortholog K06687
Symbol: NET1, ESC5

Pathways
- Cell cycle - yeast (map04111)

Genes in model organisms
- Saccharomyces cerevisiae (budding yeast): NET1

References
- Yoshida S and Toh-e A. Budding yeast Cdc5 phosphorylates Net1 and assists Cdc14 release from the nucleolus. Biochem Biophys Res Commun 294:687-91 (2002) PMID:12056824
